Pathway: riboflavin biosynthesis
Organism: Anaeromyxobacter sp. (strain Fw109-5)

Class: Cofactor biosynthesis

Sub-pathway: riboflavin from 2-hydroxy-3-oxobutyl phosphate and 5-amino-6-(D-ribitylamino)uracil
Step 1 of 2: 6,7-dimethyl-8-ribityllumazine synthase, gene ribH (Anae109_2728), UniProt A7HDY3, EC 2.5.1.78
  (2S)-2-hydroxy-3-oxobutyl phosphate + 5-amino-6-(D-ribitylamino)uracil = 6,7-dimethyl-8-(1-D-ribityl)lumazine + phosphate + 2 H2O + H(+) [RHEA:26152]
  Function: Catalyzes the formation of 6,7-dimethyl-8-ribityllumazine by condensation of 5-amino-6-(D-ribitylamino)uracil with 3,4-dihydroxy-2-butanone 4-phosphate. This is the penultimate step in the biosynthesis of riboflavin.
  Evidence for the pathway: by sequence model
